Equation: N-acetyl-alpha-D-galactosamine + ATP = N-acetyl-alpha-D-galactosamine 1-phosphate + ADP + H(+)
Left side:
- N-acetyl-alpha-D-galactosamine [N-acetyl-α-D-galactosamine]: CHEBI:40356; formula C8H15NO6, charge 0; SMILES CC(=O)N[C@@H]1[C@@H](O)[C@@H](O)[C@@H](CO)O[C@@H]1O
- ATP [ATP(4−)]: CHEBI:30616; formula C10H12N5O13P3, charge -4; SMILES Nc1ncnc2c1ncn2[C@@H]1O[C@H](COP(=O)([O-])OP(=O)([O-])OP(=O)([O-])[O-])[C@@H](O)[C@H]1O
Right side:
- N-acetyl-alpha-D-galactosamine 1-phosphate [N-acetyl-α-D-galactosamine 1-phosphate(2−)]: CHEBI:61970; formula C8H14NO9P, charge -2; SMILES CC(=O)N[C@H]1[C@@H](OP(=O)([O-])[O-])O[C@H](CO)[C@H](O)[C@@H]1O
- ADP [ADP(3−)]: CHEBI:456216; formula C10H12N5O10P2, charge -3; SMILES Nc1ncnc2c1ncn2[C@@H]1O[C@H](COP(=O)([O-])OP(=O)([O-])[O-])[C@@H](O)[C@H]1O
- H(+) [hydron]: CHEBI:15378; formula H, charge 1; SMILES [H+]
Reaction SMILES (left to right): CC(=O)N[C@@H]1[C@@H](O)[C@@H](O)[C@@H](CO)O[C@@H]1O.NC1=NC=NC2=C1N=CN2[C@@H]1O[C@H](COP(=O)([O-])OP(=O)([O-])OP(=O)([O-])[O-])[C@@H](O)[C@H]1O>>CC(=O)N[C@H]1[C@@H](OP(=O)([O-])[O-])O[C@H](CO)[C@H](O)[C@@H]1O.NC1=NC=NC2=C1N=CN2[C@@H]1O[C@H](COP(=O)([O-])OP(=O)([O-])[O-])[C@@H](O)[C@H]1O.[H+]
Status: approved, chemically balanced.

Enzymes curated in Swiss-Prot (4 proteins, 4 organisms):
- Homo sapiens (Human): GALK2 (Q01415; experimental; PMID:16006554, PMID:8798585)
- Mus musculus (Mouse): Galk2 (Q68FH4)
- Pongo abelii (Sumatran orangutan) (Pongo pygmaeus abelii): GALK2 (Q5R6J8)
- Rattus norvegicus (Rat): Galk2 (Q5XIG6)

Literature: PMID:8798585, PMID:16006554, PMID:8702831, PMID:19874134, PMID:19531469

Enzyme classification: EC 2.7.1.157, N-acetylgalactosamine kinase
Gene Ontology function: GO:0033858 N-acetylgalactosamine kinase activity
Cross-references: MetaCyc 2.7.1.157-RXN; KEGG R08967
Rhea entry RHEA:12617.
